Undecaprenyl diphospho N-acetyl-glucosamine (cpd00946) in ModelSEED biochemistry

formula C63H103NO12P2, charge -2, mass 1127.0; SMILES CC(=O)N[C@H]1[C@@H](OP(=O)([O-])OP(=O)([O-])OC/C=C(/C)CC/C=C(/C)CC/C=C(/C)CC/C=C(/C)CC/C=C(/C)CC/C=C(/C)CC/C=C(/C)CC/C=C(/C)CC/C=C(\C)CC/C=C(\C)CCC=C(C)C)O[C@H](CO)[C@@H](O)[C@@H]1O; InChIKey NEVJGTXBHJNFAZ-JXCMATCVSA-L

Synonyms: 2-(acetylamino)-2-deoxy-1-O-{[({[(2Z,6Z,10Z,14Z,18Z,22Z,26Z,30Z,34E,38E)-3,7,11,15,19,23,27,31,35,39,43-undecamethyltetratetraconta-2,6,10,14,18,22,26,30,34,38,42-undecaen-1-yl]oxy}phosphinato)oxy]phosphinato}-alpha-D-glucopyranose; N-acetyl-D-glucosaminyldiphospho-undecaprenol; N-acetyl-glucosaminyl-pyrophosphorylundecaprenol; C55-PP-GlcNAc; ECA-lipid I; GlcNAc-PP-lipid; GlcNAc-pyrophosphorylundecaprenol; Lipid I

KEGG C01289; MetaCyc ACETYL-D-GLUCOSAMINYLDIPHOSPHO-UNDECAPRE; ChEBI 62959; BiGG unaga

Formed in:
- UDP-N-acetylglucosamine + Undecaprenylphosphate <=> UMP + Undecaprenyl diphospho N-acetyl-glucosamine (rxn08040, EC 2.7.8.33)
- UDP-N-acetylglucosamine + di-trans,poly-cis-Undecaprenyl phosphate <=> UMP + Undecaprenyl diphospho N-acetyl-glucosamine (rxn19774, EC 2.7.8.33)
Consumed in:
- UDP-N-acetyl-D-mannosamine + Undecaprenyl diphospho N-acetyl-glucosamine <=> UDP + H+ + N-Acetyl-beta-D-mannosaminyl-1,4-N-acetyl-D- glucosaminyldiphosphoundecaprenol (rxn03852, EC 2.4.1.187)
- UDP-glucose + Undecaprenyl diphospho N-acetyl-glucosamine <=> UDP + H+ + beta-D-Glucosyl-1,4-N-acetyl-D-glucosaminyldiphosphoundecaprenol (rxn04130, EC 2.4.1.188)
- Undecaprenyl diphospho N-acetyl-glucosamine + UDP-N-acetyl-D-mannosaminouronate <=> UDP + H+ + Undecaprenyl-diphospho-N-acetylglucosamine-N-acetylmannosaminuronate (rxn08045)
- Undecaprenyl diphospho N-acetyl-glucosamine + dTDP-rhamnose <=> H+ + dTDP + rhamanosyl-N-acetylglucosamyl-undecaprenyl diphosphate (rxn10707)
- 2 H+ + Undecaprenyl diphospho N-acetyl-glucosamine + GDP-D-rhamnose <=> UMP + Rha-(alpha1,3)-N-acetylglucosamine pyrophosphorylundecaprenol (rxn13899)
- Undecaprenyl diphospho N-acetyl-glucosamine + UDP-GLUCOSE <=> UDP + H+ + beta-D-Glucosyl-1,4-N-acetyl-D-glucosaminyldiphosphoundecaprenol (rxn17548, EC 2.4.1.188)
- Undecaprenyl diphospho N-acetyl-glucosamine + UDP-N-acetyl-beta-D-mannosaminouronate <=> UDP + H+ + Undecaprenyl-diphospho-N-acetylglucosamine-N-acetylmannosaminuronate (rxn27413, EC 2.4.1.180)
- Undecaprenyl diphospho N-acetyl-glucosamine + UDP-N-acetyl-D-mannosaminouronate <=> UDP + H+ + N-Acetyl-beta-D-mannosaminuronosyl-(1->4)-N-acetyl-alpha-D-glucosaminyl-diphospho-ditrans,octacis-undecaprenol (rxn39465)
- UDP-N-acetyl-D-mannosamine + Undecaprenyl diphospho N-acetyl-glucosamine <=> UDP + (GlcNAc)1(ManNAc)1(PP-Und)1 (rxn39612)
- UDP-galactose + Undecaprenyl diphospho N-acetyl-glucosamine <=> UDP + H+ + beta-D-Gal-(1->3)-alpha-D-GlcNAc-diphospho-ditrans,octacis-undecaprenol (rxn40230, EC 2.4.1.303)
- UDP-galactose + Undecaprenyl diphospho N-acetyl-glucosamine <=> UDP + H+ + beta-D-Gal-(1->4)-alpha-D-GlcNAc-diphospho-ditrans,octacis-undecaprenol (rxn40231, EC 2.4.1.304)
- UDP-glucose + Undecaprenyl diphospho N-acetyl-glucosamine <=> UDP + H+ + beta-D-Glc-(1->3)-alpha-D-GlcNAc-diphospho-ditrans,octacis-undecaprenol (rxn40232, EC 2.4.1.305)
- Undecaprenyl diphospho N-acetyl-glucosamine <=> N-Acetyl-alpha-D-galactosaminyl-diphospho-ditrans,octacis-undecaprenol (rxn40323, EC 5.1.3.26)
- GDP-mannose + Undecaprenyl diphospho N-acetyl-glucosamine <=> GDP + H+ + Man-GlcNAc-PP-undecaprenol (rxn40767, EC 2.4.1.348)
- Undecaprenyl diphospho N-acetyl-glucosamine + UDP-D-galactopyranose <=> UDP + H+ + beta-D-galactosyl-(1->4)-N-acetyl-alpha-D-glucosaminyl-diphospho-ditrans,octacis-undecaprenol (rxn40777, EC 2.4.1.304)
- Undecaprenyl diphospho N-acetyl-glucosamine + UDP-D-galactopyranose <=> UDP + H+ + beta-D-Gal-(1->3)-alpha-D-GlcNAc-diphospho-ditrans,octacis-undecaprenol (rxn43148, EC 2.4.1.303)
- Undecaprenyl diphospho N-acetyl-glucosamine + UDP-D-galactopyranose <=> UDP + H+ + alpha-D-Gal-(1->3)-alpha-D-GlcNAc-diphospho-ditrans,octacis-undecaprenol (rxn44076, EC 2.4.1.343)
- UDP-glucose + Undecaprenyl diphospho N-acetyl-glucosamine <=> UDP + H+ + beta-D-Glc-(1->3)-alpha-D-GlcNAc-diphospho-ditrans,octacis-undecaprenol (rxn45427, EC 2.4.1.305)
- Undecaprenyl diphospho N-acetyl-glucosamine + UDP-N-acetyl-beta-D-mannosaminouronate <=> UDP + H+ + N-Acetyl-beta-D-mannosaminuronosyl-(1->4)-N-acetyl-alpha-D-glucosaminyl-diphospho-ditrans,octacis-undecaprenol (rxn49822)
- Undecaprenyl diphospho N-acetyl-glucosamine + UDP-D-galactopyranose <=> UDP + H+ + beta-D-Gal-(1->4)-alpha-D-GlcNAc-diphospho-ditrans,octacis-undecaprenol (rxn50543)
- Undecaprenyl diphospho N-acetyl-glucosamine + GDP-D-rhamnose <=> GDP + H+ + alpha-D-rhamnosyl-(1->3)-N-acetyl-alpha-D-glucosaminyl-1-diphospho-di-trans,octa-cis-undecaprenol (rxn56098)
- Undecaprenyl diphospho N-acetyl-glucosamine + GDP-6-deoxy-D-manno-heptose <=> GDP + H+ + beta-6DManHep-(1->3)-alpha-D-GlcNAc-PP-undecaprenol (rxn57150)
- Undecaprenyl diphospho N-acetyl-glucosamine + GDP-beta-L-fucose <=> GDP + H+ + beta-L-Fuc-(1->3)-alpha-D-GlcNAc-PP-Und (rxn57235)
- UDP-N-acetylglucosamine + Undecaprenyl diphospho N-acetyl-glucosamine <=> UDP + H+ + beta-D-GlcNAc-(1->4)-alpha-D-GlcNAc-PP-undecaprenol (rxn57697)
- Undecaprenyl diphospho N-acetyl-glucosamine + UDP-D-galacto-1,4-furanose <=> UDP + H+ + beta-D-Galf-(1->3)-alpha-D-GlcNAc-PP-undecaprenol (rxn58680)
- Undecaprenyl diphospho N-acetyl-glucosamine + UDP-N-acetyl-beta-L-fucosamine <=> UDP + H+ + alpha-L-FucNAc-(1->3)-alpha-D-GlcNAc-PP-Und (rxn58862)
- Acetyl-CoA + Undecaprenyl diphospho N-acetyl-glucosamine <=> CoA + 6-O-acetyl-alpha-D-GlcNAc-PP-Und (rxn59008)
- GDP-mannose + Undecaprenyl diphospho N-acetyl-glucosamine <=> GDP + H+ + beta-D-Man-(1->3)-GlcNAc-PP-Und (rxn59069)
- Undecaprenyl diphospho N-acetyl-glucosamine + UDP-N-acetyl-beta-L-quinovosamine <=> UDP + H+ + alpha-L- QuiNAc-(1->3)-alpha-D-GlcNAc-PP-undecaprenol (rxn59491)
- Undecaprenyl diphospho N-acetyl-glucosamine + UDP-GalNAc <=> UDP + H+ + alpha-D-GalNAc-(1->3)-alpha-D-GlcNAc-PP-Und (rxn60095)
- Undecaprenyl diphospho N-acetyl-glucosamine + dTDP-rhamnose <=> H+ + dTDP + beta-L-Rha-(1->4)-alpha-D-GlcNAc-PP-Und (rxn60103)
- Undecaprenyl diphospho N-acetyl-glucosamine + UDP-2,6-dideoxy-2-acetamidino-beta-L-galactose <=> UDP + H+ + alpha-L-FucNAm-(1->3)-alpha-D-GlcNAc-PP-undecaprenol (rxn60247)